Target: ITGA4+ITGB1
Organism: Homo sapiens
Identifier: complex of P05556_P13612

Regulation collected from pathway and interaction resources:
SPP1 (Osteopontin) acts on ITGA4+ITGB1 [CellChatDB, CellPhoneDB, ICELLNET; PMID 21907263, 19417209, 9547293]
FN1 (Fibronectin) acts on ITGA4+ITGB1 [CellChatDB, CellPhoneDB, ICELLNET; PMID 11839764, 33731188]
VCAM1 (Vascular cell adhesion protein 1) activates ITGA4+ITGB1 [CellPhoneDB, ICELLNET, SIGNOR; PMID 15263094, 12123670]
ADAM28 (Disintegrin and metalloproteinase domain-containing protein 28) acts on ITGA4+ITGB1 [ICELLNET; PMID 11724793]
CD14 (Monocyte differentiation antigen CD14) acts on ITGA4+ITGB1 [ICELLNET; PMID 17274987]
CSPG4 (Chondroitin sulfate proteoglycan 4) acts on ITGA4+ITGB1 [ICELLNET; PMID 10587647]
DOK1 (Docking protein 1) inhibits ITGA4+ITGB1 [SIGNOR; PMID 19118207]
ITGB1BP1 (Integrin beta-1-binding protein 1) inhibits ITGA4+ITGB1 [SIGNOR; PMID 19118207]
JAM2 (Junctional adhesion molecule B) acts on ITGA4+ITGB1 [CellPhoneDB, ICELLNET; PMID 12070135]
MDK (Midkine) acts on ITGA4+ITGB1 [CellChatDB, Cellinker; PMID 28356350]
PLAUR (Urokinase plasminogen activator surface receptor) acts on ITGA4+ITGB1 [CellPhoneDB, ICELLNET; PMID 11053440]
SPON2 (Spondin-2) acts on ITGA4+ITGB1 [ICELLNET; PMID 29440144]
TGFBI (Transforming growth factor-beta-induced protein ig-h3) activates ITGA4+ITGB1 [SIGNOR; PMID 25786978]
TLN1 (Talin-1) activates ITGA4+ITGB1 [SIGNOR; PMID 19118207]

Intercellular roles and location: adhesion, cell adhesion, cell surface, cell surface ligand, extracellular, matrix adhesion, plasma membrane, plasma membrane transmembrane, receptor, transmembrane